iLF82_1304: Cell Envelope Biosynthesis
Organism: Escherichia coli LF82
132 reactions and 49 genes.

- Acetoacetyl-ACP + H+ + NADPH <=> (3R)-3-Hydroxyacyl-[acyl-carrier protein] + NADP+ in the cytosol. 3-oxoacyl-[acyl-carrier-protein] reductase (n-C4:0) (EC 1.1.1.100), encoded by fabG [LF82_0608].
- (3R)-3-Hydroxyacyl-[acyl-carrier protein] => But-2-enoyl-[acyl-carrier protein] + H2O in the cytosol. 3-hydroxyacyl-[acyl-carrier-protein] dehydratase (n-C4:0) (EC 4.2.1.58), encoded by fabA [LF82_0604] or fabZ [LF82_0612].
- But-2-enoyl-[acyl-carrier protein] + H+ + NADH => Butyryl-ACP (n-C4:0ACP) + NAD+ in the cytosol. Enoyl-[acyl-carrier-protein] reductase (NADH) (n-C4:0) (EC 2.3.1.-), encoded by fabi [LF82_0610].
- Butyryl-ACP (n-C4:0ACP) + H+ + Malonyl-[acyl-carrier protein] => 3-Oxohexanoyl-[acyl-carrier protein] + Acyl carrier protein + CO2 in the cytosol. 3-oxoacyl-[acyl-carrier-protein] synthase (n-C6:0) (EC 2.3.1.86), encoded by fabF [LF82_0607] or fabB [LF82_0605].
- 3-Oxohexanoyl-[acyl-carrier protein] + H+ + NADPH <=> (R)-3-Hydroxyhexanoyl-[acyl-carrier protein] + NADP+ in the cytosol. 3-oxoacyl-[acyl-carrier-protein] reductase (n-C6:0) (EC 2.3.1.86, 2.3.1.-, 2.3.1.85, 1.1.1.100), encoded by fabG [LF82_0608].
- (R)-3-Hydroxyhexanoyl-[acyl-carrier protein] => H2O + Trans-Hex-2-enoyl-[acyl-carrier protein] in the cytosol. 3-hydroxyacyl-[acyl-carrier-protein] dehydratase (n-C6:0) (EC 2.3.1.85, 4.2.1.58, 2.3.1.86, 4.2.1.59, 2.3.1.-), encoded by fabA [LF82_0604] or fabZ [LF82_0612].
- H+ + NADH + Trans-Hex-2-enoyl-[acyl-carrier protein] => Hexanoyl-ACP (n-C6:0ACP) + NAD+ in the cytosol. Enoyl-[acyl-carrier-protein] reductase (NADH) (n-C6:0) (EC 2.3.1.-), encoded by fabi [LF82_0610].
- H+ + Hexanoyl-ACP (n-C6:0ACP) + Malonyl-[acyl-carrier protein] => 3-Oxooctanoyl-[acyl-carrier protein] + Acyl carrier protein + CO2 in the cytosol. 3-oxoacyl-[acyl-carrier-protein] synthase (n-C8:0) (EC 2.3.1.86), encoded by fabB [LF82_0605] or fabF [LF82_0607].
- 3-Oxooctanoyl-[acyl-carrier protein] + H+ + NADPH <=> (R)-3-Hydroxyoctanoyl-[acyl-carrier protein] + NADP+ in the cytosol. 3-oxoacyl-[acyl-carrier-protein] reductase (n-C8:0) (EC 2.3.1.86, 2.3.1.-, 2.3.1.85, 1.1.1.100), encoded by fabG [LF82_0608].
- (R)-3-Hydroxyoctanoyl-[acyl-carrier protein] => H2O + Trans-Oct-2-enoyl-[acyl-carrier protein] in the cytosol. 3-hydroxyacyl-[acyl-carrier-protein] dehydratase (n-C8:0) (EC 2.3.1.85, 4.2.1.58, 2.3.1.86, 4.2.1.61, 4.2.1.59, 2.3.1.-), encoded by fabA [LF82_0604] or fabZ [LF82_0612].
- H+ + NADH + Trans-Oct-2-enoyl-[acyl-carrier protein] => NAD+ + Octanoyl-ACP (n-C8:0ACP) in the cytosol. Enoyl-[acyl-carrier-protein] reductase (NADH) (n-C8:0) (EC 2.3.1.-), encoded by fabi [LF82_0610].
- H+ + Malonyl-[acyl-carrier protein] + Octanoyl-ACP (n-C8:0ACP) => 3-Oxodecanoyl-[acyl-carrier protein] + Acyl carrier protein + CO2 in the cytosol. 3-oxoacyl-[acyl-carrier-protein] synthase (n-C10:0) (EC 2.3.1.86), encoded by fabB [LF82_0605] or fabF [LF82_0607].
- 3-Oxodecanoyl-[acyl-carrier protein] + H+ + NADPH <=> (R)-3-Hydroxydecanoyl-[acyl-carrier protein] + NADP+ in the cytosol. 3-oxoacyl-[acyl-carrier-protein] reductase (n-C10:0) (EC 2.3.1.86, 2.3.1.-, 2.3.1.85, 1.1.1.100), encoded by fabG [LF82_0608].
- (R)-3-Hydroxydecanoyl-[acyl-carrier protein] => H2O + Trans-Dec-2-enoyl-[acyl-carrier protein] in the cytosol. 3-hydroxyacyl-[acyl-carrier-protein] dehydratase (n-C10:0) (EC 2.3.1.85, 4.2.1.58, 4.2.1.60, 2.3.1.86, 4.2.1.61, 4.2.1.59, 2.3.1.-), encoded by fabA [LF82_0604] or fabZ [LF82_0612].
- H+ + NADH + Trans-Dec-2-enoyl-[acyl-carrier protein] => Decanoyl-ACP (n-C10:0ACP) + NAD+ in the cytosol. Enoyl-[acyl-carrier-protein] reductase (NADH) (n-C10:0) (EC 2.3.1.-), encoded by fabi [LF82_0610].
- Decanoyl-ACP (n-C10:0ACP) + H+ + Malonyl-[acyl-carrier protein] => 3-Oxododecanoyl-[acyl-carrier protein] + Acyl carrier protein + CO2 in the cytosol. 3-oxoacyl-[acyl-carrier-protein] synthase (n-C12:0) (EC 2.3.1.86), encoded by fabF [LF82_0607] or fabB [LF82_0605].
- 3-Oxododecanoyl-[acyl-carrier protein] + H+ + NADPH <=> (R)-3-Hydroxydodecanoyl-[acyl-carrier protein] + NADP+ in the cytosol. 3-oxoacyl-[acyl-carrier-protein] reductase (n-C12:0) (EC 2.3.1.86, 2.3.1.-, 2.3.1.85, 1.1.1.100), encoded by fabG [LF82_0608].
- (R)-3-Hydroxydodecanoyl-[acyl-carrier protein] => H2O + Trans-Dodec-2-enoyl-[acyl-carrier protein] in the cytosol. 3-hydroxyacyl-[acyl-carrier-protein] dehydratase (n-C12:0) (EC 2.3.1.85, 4.2.1.58, 4.2.1.60, 2.3.1.86, 4.2.1.61, 4.2.1.59, 2.3.1.-), encoded by fabZ [LF82_0612] or fabA [LF82_0604].
- H+ + NADH + Trans-Dodec-2-enoyl-[acyl-carrier protein] => Dodecanoyl-ACP (n-C12:0ACP) + NAD+ in the cytosol. Enoyl-[acyl-carrier-protein] reductase (NADH) (n-C12:0) (EC 2.3.1.-), encoded by fabi [LF82_0610].
- Dodecanoyl-ACP (n-C12:0ACP) + H+ + Malonyl-[acyl-carrier protein] => 3-Oxotetradecanoyl-[acyl-carrier protein] + Acyl carrier protein + CO2 in the cytosol. 3-oxoacyl-[acyl-carrier-protein] synthase (n-C14:0) (EC 2.3.1.86), encoded by fabB [LF82_0605] or fabF [LF82_0607].
- 3-Oxotetradecanoyl-[acyl-carrier protein] + H+ + NADPH <=> (R)-3-Hydroxytetradecanoyl-[acyl-carrier protein] + NADP+ in the cytosol. 3-oxoacyl-[acyl-carrier-protein] reductase (n-C14:0) (EC 2.3.1.86, 2.3.1.-, 2.3.1.85, 1.1.1.100), encoded by fabG [LF82_0608].
- (R)-3-Hydroxytetradecanoyl-[acyl-carrier protein] => H2O + Trans-Tetradec-2-enoyl-[acyl-carrier protein] in the cytosol. 3-hydroxyacyl-[acyl-carrier-protein] dehydratase (n-C14:0) (EC 2.3.1.85, 2.3.1.86, 4.2.1.61, 4.2.1.59, 2.3.1.-), encoded by fabA [LF82_0604] or fabZ [LF82_0612].
- H+ + NADH + Trans-Tetradec-2-enoyl-[acyl-carrier protein] => Myristoyl-ACP (n-C14:0ACP) + NAD+ in the cytosol. Enoyl-[acyl-carrier-protein] reductase (NADH) (n-C14:0) (EC 2.3.1.-), encoded by fabi [LF82_0610].
- H+ + Malonyl-[acyl-carrier protein] + Myristoyl-ACP (n-C14:0ACP) => 3-Oxohexadecanoyl-[acyl-carrier protein] + Acyl carrier protein + CO2 in the cytosol. 3-oxoacyl-[acyl-carrier-protein] synthase (n-C16:0) (EC 2.3.1.86), encoded by fabB [LF82_0605] or fabF [LF82_0607].
- 3-Oxohexadecanoyl-[acyl-carrier protein] + H+ + NADPH <=> R-3-hydroxypalmitoyl-[acyl-carrier protein] + NADP+ in the cytosol. 3-oxoacyl-[acyl-carrier-protein] reductase (n-C16:0) (EC 2.3.1.86, 2.3.1.-, 2.3.1.85, 1.1.1.100), encoded by fabG [LF82_0608].
- R-3-hydroxypalmitoyl-[acyl-carrier protein] => H2O + Trans-Hexadec-2-enoyl-[acyl-carrier protein] in the cytosol. 3-hydroxyacyl-[acyl-carrier-protein] dehydratase (n-C16:0) (EC 2.3.1.85, 2.3.1.86, 4.2.1.61, 4.2.1.59, 2.3.1.-), encoded by fabA [LF82_0604] or fabZ [LF82_0612].
- H+ + NADH + Trans-Hexadec-2-enoyl-[acyl-carrier protein] => NAD+ + Palmitoyl-ACP (n-C16:0ACP) in the cytosol. Enoyl-[acyl-carrier-protein] reductase (NADH) (n-C16:0) (EC 1.3.1.9), encoded by fabi [LF82_0610].
- H+ + Malonyl-[acyl-carrier protein] + Palmitoyl-ACP (n-C16:0ACP) => 3-Oxooctadecanoyl-[acyl-carrier protein] + Acyl carrier protein + CO2 in the cytosol. 3-oxoacyl-[acyl-carrier-protein] synthase (n-C18:0) (EC 2.3.1.41), encoded by fabF [LF82_0607] or fabB [LF82_0605].
- 3-Oxooctadecanoyl-[acyl-carrier protein] + H+ + NADPH <=> (R)-3-Hydroxyoctadecanoyl-[acyl-carrier protein] + NADP+ in the cytosol. 3-oxoacyl-[acyl-carrier-protein] reductase (n-C18:0) (EC 1.1.1.100), encoded by fabG [LF82_0608].
- (R)-3-Hydroxyoctadecanoyl-[acyl-carrier protein] => H2O + Trans-octadec-2-enoyl-[acyl-carrier protein] in the cytosol. 3-hydroxyacyl-[acyl-carrier-protein] dehydratase (n-C18:0) (EC 4.2.1.61, 4.2.1.-, 2.3.1.-), encoded by fabA [LF82_0604] or fabZ [LF82_0612].
- H+ + NADH + Trans-octadec-2-enoyl-[acyl-carrier protein] => NAD+ + Octadecanoyl-ACP (n-C18:0ACP) in the cytosol. Enoyl-[acyl-carrier-protein] reductase (NADH) (n-C18:0) (EC 1.3.1.9), encoded by fabi [LF82_0610].
- H+ + NADPH + Trans-octadec-2-enoyl-[acyl-carrier protein] => NADP+ + Octadecanoyl-ACP (n-C18:0ACP) in the cytosol. Enoyl-[acyl-carrier-protein] reductase (NADPH) (n-C18:0) (EC 1.3.1.10), encoded by fabi [LF82_0610].
- Acyl carrier protein + ATP + Tetradecanoate (n-C14:0) => AMP + Myristoyl-ACP (n-C14:0ACP) + Diphosphate in the cytosol. Acyl-[acyl-carrier-protein] synthetase (n-C14:0) (EC 6.2.1.20), encoded by aas [LF82_0005] and acpP [LF82_0021].
- H2O + Myristoyl-ACP (n-C14:0ACP) => Acyl carrier protein + H+ + Tetradecanoate (n-C14:0) in the cytosol. Fatty-acyl-ACP hydrolase (EC 3.1.2.14), encoded by acpH [LF82_0020].
- Acyl carrier protein + ATP + Tetradecenoate (n-C14:1) => AMP + Diphosphate + Cis-tetradec-7-enoyl-[acyl-carrier protein] (n-C14:1) in the cytosol. Acyl-[acyl-carrier-protein] synthetase  (n-C14:1) (EC 6.2.1.20), encoded by aas [LF82_0005] and acpP [LF82_0021].
- H+ + Malonyl-[acyl-carrier protein] + Cis-tetradec-7-enoyl-[acyl-carrier protein] (n-C14:1) => 3-oxo-cis-palm-9-eoyl-[acyl-carrier protein] + Acyl carrier protein + CO2 in the cytosol. 3-oxoacyl-[acyl-carrier-protein] synthase (n-C16:1) (EC 2.3.1.41), encoded by fabB [LF82_0605].
- 3-oxo-cis-palm-9-eoyl-[acyl-carrier protein] + H+ + NADPH => (R)-3-hydroxy-cis-palm-9-eoyl-[acyl-carrier protein] + NADP+ in the cytosol. 3-oxoacyl-[acyl-carrier-protein] reductase (n-C16:1) (EC 1.1.1.100), encoded by fabG [LF82_0608].
- (R)-3-hydroxy-cis-palm-9-eoyl-[acyl-carrier protein] => H2O + Trans-3-cis-9-palmitoleoyl-[acyl-carrier protein] in the cytosol. 3-hydroxyacyl-[acyl-carrier-protein] dehydratase (n-C16:1) (EC 4.2.1.61), encoded by fabZ [LF82_0612] or fabA [LF82_0604].
- H+ + NADH + Trans-3-cis-9-palmitoleoyl-[acyl-carrier protein] => Cis-hexadec-9-enoyl-[acyl-carrier protein] (n-C16:1) + NAD+ in the cytosol. Enoyl-[acyl-carrier-protein] reductase (NADH) (n-C16:1) (EC 1.3.1.9), encoded by fabi [LF82_0610].
- H+ + Cis-hexadec-9-enoyl-[acyl-carrier protein] (n-C16:1) + Malonyl-[acyl-carrier protein] => 3-oxo-cis-vacc-11-enoyl-[acyl-carrier protein] + Acyl carrier protein + CO2 in the cytosol. 3-oxoacyl-[acyl-carrier-protein] synthase (n-C18:1) (EC 2.3.1.179), encoded by fabF [LF82_0607].
- 3-oxo-cis-vacc-11-enoyl-[acyl-carrier protein] + H+ + NADPH => (R)-3-hydroxy-cis-vacc-11-enoyl-[acyl-carrier protein] + NADP+ in the cytosol. 3-oxoacyl-[acyl-carrier-protein] reductase (n-C18:1) (EC 1.1.1.100), encoded by fabG [LF82_0608].
- (R)-3-hydroxy-cis-vacc-11-enoyl-[acyl-carrier protein] => H2O + Trans-3-cis-11-vacceoyl-[acyl-carrier protein] in the cytosol. 3-hydroxyacyl-[acyl-carrier-protein] dehydratase (n-C18:1) (EC 4.2.1.61), encoded by fabA [LF82_0604] or fabZ [LF82_0612].
- H+ + NADH + Trans-3-cis-11-vacceoyl-[acyl-carrier protein] => NAD+ + Cis-octadec-11-enoyl-[acyl-carrier protein] (n-C18:1) in the cytosol. Enoyl-[acyl-carrier-protein] reductase (NADH) (n-C18:1) (EC 1.3.1.9), encoded by fabi [LF82_0610].
- H+ + NADPH + Trans-3-cis-11-vacceoyl-[acyl-carrier protein] => NADP+ + Cis-octadec-11-enoyl-[acyl-carrier protein] (n-C18:1) in the cytosol. Enoyl-[acyl-carrier-protein] reductase (NADPH) (n-C18:1) (EC 1.3.1.10), encoded by fabi [LF82_0610].
- Acyl carrier protein + ATP + Hexadecanoate (n-C16:0) => AMP + Palmitoyl-ACP (n-C16:0ACP) + Diphosphate in the cytosol. Acyl-[acyl-carrier-protein] synthetase  (n-C16:0) (EC 6.2.1.20), encoded by aas [LF82_0005] and acpP [LF82_0021].
- H2O + Palmitoyl-ACP (n-C16:0ACP) => Acyl carrier protein + H+ + Hexadecanoate (n-C16:0) in the cytosol. Fatty-acyl-ACP hydrolase (EC 3.1.2.14), encoded by acpH [LF82_0020].
- Acyl carrier protein + ATP + Hexadecenoate (n-C16:1) => AMP + Cis-hexadec-9-enoyl-[acyl-carrier protein] (n-C16:1) + Diphosphate in the cytosol. Acyl-[acyl-carrier-protein] synthetase  (n-C16:1), encoded by aas [LF82_0005] and acpP [LF82_0021].
- H2O + Cis-hexadec-9-enoyl-[acyl-carrier protein] (n-C16:1) => Acyl carrier protein + H+ + Hexadecenoate (n-C16:1) in the cytosol. Fatty-acyl-ACP hydrolase (EC 3.1.2.14), encoded by acpH [LF82_0020].
- Acyl carrier protein + ATP + Octadecenoate (n-C18:1) => AMP + Cis-octadec-11-enoyl-[acyl-carrier protein] (n-C18:1) + Diphosphate in the cytosol. Acyl-[acyl-carrier-protein] synthetase  (n-C18:1), encoded by aas [LF82_0005] and acpP [LF82_0021].
- Acyl carrier protein + ATP + Octadecanoate (n-C18:0) => AMP + Octadecanoyl-ACP (n-C18:0ACP) + Diphosphate in the cytosol. Acyl-[acyl-carrier-protein] synthetase  (n-C18:0) (EC 6.2.1.20), encoded by aas [LF82_0005] and acpP [LF82_0021].
- Acyl carrier protein + ATP + Dodecanoate (n-C12:0) => AMP + Dodecanoyl-ACP (n-C12:0ACP) + Diphosphate in the cytosol. Acyl-[acyl-carrier-protein] synthetase  (n-C12:0) (EC 6.2.1.), encoded by aas [LF82_0005] and acpP [LF82_0021].
- Dodecanoyl-ACP (n-C12:0ACP) + H2O => Acyl carrier protein + Dodecanoate (n-C12:0) + H+ in the cytosol. Fatty-acyl-ACP hydrolase (EC 3.1.2.21), encoded by acpH [LF82_0020].
- Acyl carrier protein + ATP + Decanoate (n-C10:0) => AMP + Decanoyl-ACP (n-C10:0ACP) + Diphosphate in the cytosol. Acyl-[acyl-carrier-protein] synthetase  (n-C10:0) (EC 6.2.1.20), encoded by aas [LF82_0005] and acpP [LF82_0021].
- Decanoyl-ACP (n-C10:0ACP) + H2O => Acyl carrier protein + Decanoate (n-C10:0) + H+ in the cytosol. Fatty-acyl-ACP hydrolase (EC 3.1.2.21), encoded by acpH [LF82_0020].
- Acyl carrier protein + ATP + Octanoate (n-C8:0) => AMP + Octanoyl-ACP (n-C8:0ACP) + Diphosphate in the cytosol. Acyl-[acyl-carrier-protein] synthetase  (n-C8:0) (EC 6.2.1.), encoded by aas [LF82_0005] and acpP [LF82_0021].
- H2O + Octanoyl-ACP (n-C8:0ACP) => Acyl carrier protein + H+ + Octanoate (n-C8:0) in the cytosol. Fatty-acyl-ACP hydrolase (EC 3.1.2.21), encoded by acpH [LF82_0020].
- H+ + NADPH + Trans-3-cis-9-palmitoleoyl-[acyl-carrier protein] => Cis-hexadec-9-enoyl-[acyl-carrier protein] (n-C16:1) + NADP+ in the cytosol. Enoyl-[acyl-carrier-protein] reductase (NADPH) (n-C16:1) (EC 1.3.1.10), encoded by fabi [LF82_0610].
- H2O + Cis-tetradec-7-enoyl-[acyl-carrier protein] (n-C14:1) => Acyl carrier protein + H+ + Tetradecenoate (n-C14:1) in the cytosol. Fatty-acyl-ACP hydrolase (EC 3.1.2.14), encoded by acpH [LF82_0020].
- H+ + NADPH + Trans-Hexadec-2-enoyl-[acyl-carrier protein] => NADP+ + Palmitoyl-ACP (n-C16:0ACP) in the cytosol. Enoyl-[acyl-carrier-protein] reductase (NADPH) (n-C16:0) (EC 1.3.1.10), encoded by fabi [LF82_0610].
- H+ + NADPH + Trans-Tetradec-2-enoyl-[acyl-carrier protein] => Myristoyl-ACP (n-C14:0ACP) + NADP+ in the cytosol. Enoyl-[acyl-carrier-protein] reductase (NADPH) (n-C14:0) (EC 2.3.1.86), encoded by fabi [LF82_0610].
- H+ + NADPH + Trans-Dodec-2-enoyl-[acyl-carrier protein] => Dodecanoyl-ACP (n-C12:0ACP) + NADP+ in the cytosol. Enoyl-[acyl-carrier-protein] reductase (NADPH) (n-C12:0) (EC 2.3.1.86), encoded by fabi [LF82_0610].
- H+ + NADPH + Trans-Dec-2-enoyl-[acyl-carrier protein] => Decanoyl-ACP (n-C10:0ACP) + NADP+ in the cytosol. Enoyl-[acyl-carrier-protein] reductase (NADPH) (n-C10:0) (EC 2.3.1.86), encoded by fabi [LF82_0610].
- Trans-Dec-2-enoyl-[acyl-carrier protein] <=> Cis-dec-3-enoyl-[acyl-carrier protein] (n-C10:1) in the cytosol. Trans-2-decenoyl-ACP isomerase, encoded by fabA [LF82_0604].
- Cis-dec-3-enoyl-[acyl-carrier protein] (n-C10:1) + H+ + Malonyl-[acyl-carrier protein] => 3-oxo-cis-dodec-5-enoyl-[acyl-carrier protein] + Acyl carrier protein + CO2 in the cytosol. 3-oxoacyl-[acyl-carrier-protein] synthase (n-C12:1) (EC 2.3.1.41), encoded by fabB [LF82_0605].
- 3-oxo-cis-dodec-5-enoyl-[acyl-carrier protein] + H+ + NADPH => (R)-3-hydroxy-cis-dodec-5-enoyl-[acyl-carrier protein] + NADP+ in the cytosol. 3-oxoacyl-[acyl-carrier-protein] reductase (n-C12:1) (EC 1.1.1.100), encoded by fabG [LF82_0608].
- (R)-3-hydroxy-cis-dodec-5-enoyl-[acyl-carrier protein] => H2O + Trans-3-cis-5-dodecenoyl-[acyl-carrier protein] in the cytosol. 3-hydroxyacyl-[acyl-carrier-protein] dehydratase (n-C12:1) (EC 4.2.1.61), encoded by fabZ [LF82_0612] or fabA [LF82_0604].
- H+ + NADH + Trans-3-cis-5-dodecenoyl-[acyl-carrier protein] => Cis-dodec-5-enoyl-[acyl-carrier protein] (n-C12:1) + NAD+ in the cytosol. Enoyl-[acyl-carrier-protein] reductase (NADH) (n-C12:1) (EC 1.3.1.9), encoded by fabi [LF82_0610].
- Cis-dodec-5-enoyl-[acyl-carrier protein] (n-C12:1) + H+ + Malonyl-[acyl-carrier protein] => 3-oxo-cis-myristol-7-eoyl-[acyl-carrier protein] + Acyl carrier protein + CO2 in the cytosol. 3-oxoacyl-[acyl-carrier-protein] synthase (n-C14:1) (EC 2.3.1.41), encoded by fabB [LF82_0605].
- 3-oxo-cis-myristol-7-eoyl-[acyl-carrier protein] + H+ + NADPH => (R)-3-hydroxy-cis-myristol-7-eoyl-[acyl-carrier protein] + NADP+ in the cytosol. 3-oxoacyl-[acyl-carrier-protein] reductase (n-C14:1) (EC 1.1.1.100), encoded by fabG [LF82_0608].
- (R)-3-hydroxy-cis-myristol-7-eoyl-[acyl-carrier protein] => H2O + Trans-3-cis-7-myristoleoyl-[acyl-carrier protein] in the cytosol. 3-hydroxyacyl-[acyl-carrier-protein] dehydratase (n-C14:1) (EC 4.2.1.61), encoded by fabA [LF82_0604] or fabZ [LF82_0612].
- H+ + NADH + Trans-3-cis-7-myristoleoyl-[acyl-carrier protein] => NAD+ + Cis-tetradec-7-enoyl-[acyl-carrier protein] (n-C14:1) in the cytosol. Enoyl-[acyl-carrier-protein] reductase (NADH) (n-C14:1) (EC 1.3.1.9), encoded by fabi [LF82_0610].
- H+ + NADPH + Trans-3-cis-7-myristoleoyl-[acyl-carrier protein] => NADP+ + Cis-tetradec-7-enoyl-[acyl-carrier protein] (n-C14:1) in the cytosol. Enoyl-[acyl-carrier-protein] reductase (NADPH) (n-C14:1) (EC 1.3.1.10), encoded by fabi [LF82_0610].
- H+ + NADPH + Trans-3-cis-5-dodecenoyl-[acyl-carrier protein] => Cis-dodec-5-enoyl-[acyl-carrier protein] (n-C12:1) + NADP+ in the cytosol. Enoyl-[acyl-carrier-protein] reductase (NADPH) (n-C12:1) (EC 1.3.1.10), encoded by fabi [LF82_0610].
- H+ + NADPH + Trans-Oct-2-enoyl-[acyl-carrier protein] => NADP+ + Octanoyl-ACP (n-C8:0ACP) in the cytosol. Enoyl-[acyl-carrier-protein] reductase (NADPH) (n-C8:0) (EC 2.3.1.86), encoded by fabi [LF82_0610].
- H+ + NADPH + Trans-Hex-2-enoyl-[acyl-carrier protein] => Hexanoyl-ACP (n-C6:0ACP) + NADP+ in the cytosol. Enoyl-[acyl-carrier-protein] reductase (NADPH) (n-C6:0) (EC 2.3.1.86), encoded by fabi [LF82_0610].
- But-2-enoyl-[acyl-carrier protein] + H+ + NADPH => Butyryl-ACP (n-C4:0ACP) + NADP+ in the cytosol. Enoyl-[acyl-carrier-protein] reductase (NADPH) (n-C4:0) (EC 2.3.1.86), encoded by fabi [LF82_0610].
- 2 D-Alanine + ATP <=> ADP + D-Alanyl-D-alanine + H+ + Phosphate in the cytosol. D-alanine-D-alanine ligase (reversible) (EC 6.3.2.4), encoded by ddlA [LF82_0455] or ddlB [LF82_0456].
- D-Alanyl-D-alanine + ATP + UDP-N-acetylmuramoyl-L-alanyl-D-gamma-glutamyl-meso-2,6-diaminopimelate => ADP + H+ + Phosphate + UDP-N-acetylmuramoyl-L-alanyl-D-glutamyl-meso-2,6-diaminopimeloyl-D-alanyl-D-alanine in the cytosol. UDP-N-acetylmuramoyl-L-alanyl-D-glutamyl-meso-2,6-diaminopimeloyl-D-alanyl-D-alanine synthetase (EC 6.3.2.10), encoded by murF [LF82_1420].
- Undecaprenyl phosphate + UDP-N-acetylmuramoyl-L-alanyl-D-glutamyl-meso-2,6-diaminopimeloyl-D-alanyl-D-alanine => Undecaprenyl-diphospho-N-acetylmuramoyl-L-alanyl-D-glutamyl-meso-2,6-diaminopimeloyl-D-alanyl-D-alanine + UMP in the cytosol. Phospho-N-acetylmuramoyl-pentapeptide-transferase (meso-2,6-diaminopimelate) (EC 2.7.8.13), encoded by mraY [LF82_1388].
- UDP-N-acetyl-D-glucosamine + Undecaprenyl-diphospho-N-acetylmuramoyl-L-alanyl-D-glutamyl-meso-2,6-diaminopimeloyl-D-alanyl-D-alanine => H+ + Undecaprenyl-diphospho-N-acetylmuramoyl-(N-acetylglucosamine)-L-ala-D-glu-meso-2,6-diaminopimeloyl-D-ala-D-ala + UDP in the cytosol. UDP-N-acetylglucosamine-N-acetylmuramyl-(pentapeptide)pyrophosphoryl-undecaprenol N-acetylglucosamine transferase (EC 2.4.1.227), encoded by murG [LF82_1421].
- Ethanolamine => Acetaldehyde + Ammonium in the cytosol. Ethanolamine ammonia-lyase (EC 4.3.1.7), encoded by eutC [LF82_0582] and eutB [LF82_0581].
- ATP [cytosol] + CoA [cytosol] + Decanoate (n-C10:0) [periplasm] + H+ [periplasm] => AMP [cytosol] + Decanoyl-CoA (n-C10:0CoA) [cytosol] + H+ [cytosol] + Diphosphate [cytosol]. Fatty-acid-CoA ligase (decanoate transport via vectoral Co-A coupling), encoded by fadD [LF82_0615] or fadK [LF82_0620].
- Decanoyl-CoA (n-C10:0CoA) + H2O => CoA + Decanoate (n-C10:0) + H+ in the cytosol. Fatty-acid-CoA thioesterase (decanoate) (EC 3.1.2.2), encoded by tesB [LF82_2243].
- ATP [cytosol] + CoA [cytosol] + Dodecanoate (n-C12:0) [periplasm] + H+ [periplasm] => AMP [cytosol] + Dodecanoyl-CoA (n-C12:0CoA) [cytosol] + H+ [cytosol] + Diphosphate [cytosol]. Fatty-acid-CoA ligase (dodecanoate transport via vectoral Co-A coupling), encoded by fadK [LF82_0620] or fadD [LF82_0615].
- Dodecanoyl-CoA (n-C12:0CoA) + H2O => CoA + Dodecanoate (n-C12:0) + H+ in the cytosol. Fatty-acid-CoA thioesterase (dodecanoate) (EC 3.1.2.2), encoded by tesB [LF82_2243].
- ATP [cytosol] + CoA [cytosol] + H+ [periplasm] + Tetradecanoate (n-C14:0) [periplasm] => AMP [cytosol] + H+ [cytosol] + Diphosphate [cytosol] + Tetradecanoyl-CoA (n-C14:0CoA) [cytosol]. Fatty-acid-CoA ligase (tetradecanoate transport via vectoral Co-A coupling), encoded by fadK [LF82_0620] or fadD [LF82_0615].
- H2O + Tetradecanoyl-CoA (n-C14:0CoA) => CoA + H+ + Tetradecanoate (n-C14:0) in the cytosol. Fatty-acid-CoA thioesterase (tetradecanoate) (EC 3.1.2.2), encoded by tesB [LF82_2243].
- ATP [cytosol] + CoA [cytosol] + H+ [periplasm] + Tetradecenoate (n-C14:1) [periplasm] => AMP [cytosol] + H+ [cytosol] + Diphosphate [cytosol] + Tetradecenoyl-CoA (n-C14:1CoA) [cytosol]. Fatty-acid-CoA ligase (tetradecenoate transport via vectoral Co-A coupling), encoded by fadK [LF82_0620] or fadD [LF82_0615].
- H2O + Tetradecenoyl-CoA (n-C14:1CoA) => CoA + H+ + Tetradecenoate (n-C14:1) in the cytosol. Fatty-acid-CoA thioesterase (tetradecenoate), encoded by tesB [LF82_2243].
- ATP [cytosol] + CoA [cytosol] + H+ [periplasm] + Hexadecanoate (n-C16:0) [periplasm] => AMP [cytosol] + H+ [cytosol] + Palmitoyl-CoA (n-C16:0CoA) [cytosol] + Diphosphate [cytosol]. Fatty-acid-CoA ligase (hexadecanoate transport via vectoral Co-A coupling), encoded by fadK [LF82_0620] or fadD [LF82_0615].
- H2O + Palmitoyl-CoA (n-C16:0CoA) => CoA + H+ + Hexadecanoate (n-C16:0) in the cytosol. Fatty-acid-CoA thioesterase (hexadecanoate) (EC 3.1.2.22, 3.1.2.2), encoded by tesB [LF82_2243].
- ATP [cytosol] + CoA [cytosol] + H+ [periplasm] + Hexadecenoate (n-C16:1) [periplasm] => AMP [cytosol] + H+ [cytosol] + Hexadecenoyl-CoA (n-C16:1CoA) [cytosol] + Diphosphate [cytosol]. Fatty-acid-CoA ligase (hexadecenoate transport via vectoral Co-A coupling), encoded by fadD [LF82_0615] or fadK [LF82_0620].
- H2O + Hexadecenoyl-CoA (n-C16:1CoA) => CoA + H+ + Hexadecenoate (n-C16:1) in the cytosol. Fatty-acid-CoA thioesterase (hexadecenoate), encoded by tesB [LF82_2243].
- ATP [cytosol] + CoA [cytosol] + H+ [periplasm] + Octadecanoate (n-C18:0) [periplasm] => AMP [cytosol] + H+ [cytosol] + Diphosphate [cytosol] + Stearoyl-CoA (n-C18:0CoA) [cytosol]. Fatty-acid-CoA ligase (octadecanoate transport via vectoral Co-A coupling), encoded by fadK [LF82_0620] or fadD [LF82_0615].
- H2O + Stearoyl-CoA (n-C18:0CoA) => CoA + H+ + Octadecanoate (n-C18:0) in the cytosol. Fatty-acid-CoA thioesterase (octadecanoate) (EC 3.1.2.2), encoded by tesB [LF82_2243].
- ATP [cytosol] + CoA [cytosol] + H+ [periplasm] + Octadecenoate (n-C18:1) [periplasm] => AMP [cytosol] + H+ [cytosol] + Octadecenoyl-CoA (n-C18:1CoA) [cytosol] + Diphosphate [cytosol]. Fatty-acid-CoA ligase (octadecenoate transport via vectoral Co-A coupling), encoded by fadD [LF82_0615] or fadK [LF82_0620].
- H2O + Octadecenoyl-CoA (n-C18:1CoA) => CoA + H+ + Octadecenoate (n-C18:1) in the cytosol. Fatty-acid-CoA thioesterase (octadecenoate), encoded by tesB [LF82_2243].
- ATP [cytosol] + CoA [cytosol] + H+ [periplasm] + Hexanoate (n-C6:0) [periplasm] => AMP [cytosol] + H+ [cytosol] + Hexanoyl-CoA (n-C6:0CoA) [cytosol] + Diphosphate [cytosol]. Fatty-acid-CoA ligase (hexanoate transport via vectoral Co-A coupling), encoded by fadD [LF82_0615] or fadK [LF82_0620].
- H2O + Hexanoyl-CoA (n-C6:0CoA) => CoA + H+ + Hexanoate (n-C6:0) in the cytosol. Fatty-acid-CoA thioesterase (hexanoate), encoded by tesB [LF82_2243].
- ATP [cytosol] + CoA [cytosol] + H+ [periplasm] + Octanoate (n-C8:0) [periplasm] => AMP [cytosol] + H+ [cytosol] + Octanoyl-CoA (n-C8:0CoA) [cytosol] + Diphosphate [cytosol]. Fatty-acid-CoA ligase (octanoate transport via vectoral Co-A coupling), encoded by fadD [LF82_0615] or fadK [LF82_0620].
- H2O + Octanoyl-CoA (n-C8:0CoA) => CoA + H+ + Octanoate (n-C8:0) in the cytosol. Fatty-acid-CoA thioesterase (octanoate), encoded by tesB [LF82_2243].
- Acetyl-CoA + D-Glucosamine 1-phosphate => N-Acetyl-D-glucosamine 1-phosphate + CoA + H+ in the cytosol. Glucosamine-1-phosphate N-acetyltransferase (EC 2.3.1.4, 2.3.1.157), encoded by glmU [LF82_0845].
- N-Acetyl-D-glucosamine 1-phosphate + H+ + UTP => Diphosphate + UDP-N-acetyl-D-glucosamine in the cytosol. UDP-N-acetylglucosamine diphosphorylase (EC 2.7.7.23), encoded by glmU [LF82_0845].
- UDP-N-acetyl-D-glucosamine + Undecaprenyl phosphate => UMP + Undecaprenyl diphospho N-acetyl-glucosamine in the cytosol. UDP-N-acetylglucosamine:undecaprenylphosphate N-acetylglucosamine -1-phosphate transferase, encoded by rfe [LF82_1855].
- UDP-N-acetyl-D-mannosaminouronate + Undecaprenyl diphospho N-acetyl-glucosamine => H+ + UDP + Undecaprenyl-diphospho-N-acetylglucosamine-N-acetylmannosaminuronate in the cytosol. UDP-N-acetyl-D-mannosaminuronic acid transferase (EC 2.4.1.180), encoded by rffM [LF82_1862].
- DTDP-4-acetamido-4,6-dideoxy-D-galactose + Undecaprenyl-diphospho-N-acetylglucosamine-N-acetylmannosaminuronate => DTDP + H+ + Undecaprenyl-diphospho N-acetylglucosamine-N-acetylmannosaminuronate-N-acetamido-4,6-dideoxy-D-galactose in the cytosol. DTDP-N-4-acetamido-4,6-dideoxy-D-galactose transferase (EC 2.4.1.325), encoded by rffT [LF82_1863].
- UDP-N-acetyl-D-glucosamine <=> UDP-N-acetyl-D-mannosamine in the cytosol. UDP-N-acetylglucosamine 2-epimerase (EC 5.1.3.14), encoded by rffE [LF82_1859].
- H2O + 2 NAD+ + UDP-N-acetyl-D-mannosamine => 3 H+ + 2 NADH + UDP-N-acetyl-D-mannosaminouronate in the cytosol. UDP-N-acetyl-D-mannosamine oxidoreductase (EC 1.1.1.336), encoded by rffD [LF82_1858].
- Phosphoenolpyruvate + UDP-N-acetyl-D-glucosamine => Phosphate + UDP-N-acetyl-3-O-(1-carboxyvinyl)-D-glucosamine in the cytosol. UDP-N-acetylglucosamine 1-carboxyvinyltransferase (EC 2.5.1.7), encoded by murA [LF82_1415].
- H+ + NADPH + UDP-N-acetyl-3-O-(1-carboxyvinyl)-D-glucosamine => NADP+ + UDP-N-acetylmuramate in the cytosol. UDP-N-acetylenolpyruvoylglucosamine reductase (EC 1.3.1.98), encoded by murB [LF82_1416].
- L-Alanine + ATP + UDP-N-acetylmuramate => ADP + H+ + Phosphate + UDP-N-acetylmuramoyl-L-alanine in the cytosol. UDP-N-acetylmuramoyl-L-alanine synthetase (EC 6.3.2.8), encoded by murC [LF82_1417].
- ATP + D-Glutamate + UDP-N-acetylmuramoyl-L-alanine => ADP + H+ + Phosphate + UDP-N-acetylmuramoyl-L-alanyl-D-glutamate in the cytosol. UDP-N-acetylmuramoyl-L-alanyl-D-glutamate synthetase (EC 6.3.2.9), encoded by murD [LF82_1418].
- Meso-2,6-Diaminoheptanedioate + ATP + UDP-N-acetylmuramoyl-L-alanyl-D-glutamate => ADP + H+ + Phosphate + UDP-N-acetylmuramoyl-L-alanyl-D-gamma-glutamyl-meso-2,6-diaminopimelate in the cytosol. UDP-N-acetylmuramoyl-L-alanyl-D-glutamyl-meso-2,6-diaminopimelate synthetase (EC 6.3.2.13), encoded by murE [LF82_1419].
- DTTP + D-Glucose 1-phosphate + H+ => DTDPglucose + Diphosphate in the cytosol. Glucose-1-phosphate thymidylyltransferase (EC 2.7.7.24), encoded by rffH [LF82_1861].
- DTDPglucose => DTDP-4-dehydro-6-deoxy-D-glucose + H2O in the cytosol. DTDPglucose 4,6-dehydratase (EC 4.2.1.46), encoded by rffG [LF82_1860].
- DTDP-4-dehydro-6-deoxy-D-glucose + L-Glutamate => 2-Oxoglutarate + DTDP-4-amino-4,6-dideoxy-D-galactose in the cytosol. DTDP-4-amino-4,6-dideoxy-D-glucose transaminase (EC 2.6.1.59), encoded by rffA [LF82_1856].
- Acetyl-CoA + DTDP-4-amino-4,6-dideoxy-D-galactose => CoA + DTDP-4-acetamido-4,6-dideoxy-D-galactose + H+ in the cytosol. DTDP-4-amino-4,6-dideoxy-D-glucose acetyltransferase (EC 2.3.1.210), encoded by rffC [LF82_1857].
- D-Glutamate <=> L-Glutamate in the cytosol. Glutamate racemase (EC 5.1.1.3), encoded by muri [LF82_1422].
- D-Glucose 1-phosphate + H+ + UTP => Diphosphate + UDPglucose in the cytosol. UTP-glucose-1-phosphate uridylyltransferase (irreversible) (EC 2.7.7.9, 2.7.7.64), encoded by galU [LF82_0800].
- H2O + 2 NAD+ + UDPglucose => 3 H+ + 2 NADH + UDP-D-glucuronate in the cytosol. UDPglucose 6-dehydrogenase (EC 1.1.1.22), encoded by ugd [LF82_2358].
- H2O + 1D-myo-Inositol 1-phosphate => Myo-Inositol + Phosphate in the cytosol. Myo-inositol 1-phosphatase (EC 3.1.3.25), encoded by suhB [LF82_2207].
- D-Fructose 6-phosphate + L-Glutamine => D-Glucosamine 6-phosphate + L-Glutamate in the cytosol. Glutamine-fructose-6-phosphate transaminase (EC 2.6.1.16), encoded by glmS [LF82_0844].
- D-Glucosamine 1-phosphate <=> D-Glucosamine 6-phosphate in the cytosol. Phosphoglucosamine mutase (EC 5.4.2.10), encoded by glmM [LF82_0843].
- H2O + Undecaprenyl diphosphate => H+ + Phosphate + Undecaprenyl phosphate in the cytosol. Undecaprenyl-diphosphatase, encoded by ybjG [LF82_2656] or pgpB [LF82_1634] or bacA [LF82_0202].
- Undecaprenyl phosphate + Uridine 5''-diphospho-{beta}-4-deoxy-4-amino-L-arabinose => Undecaprenyl phosphate-4-amino-4-deoxy-L-arabinose + UDP in the cytosol. Undecaprenyl phosphate 4-amino-4-deoxy L-arabinose synthase, encoded by arnC [LF82_0138].
- H2O + Undecaprenyl diphosphate => H+ + Phosphate + Undecaprenyl phosphate in the periplasm. Undecaprenyl-diphosphatase (periplasm), encoded by pgpB [LF82_1634] or bacA [LF82_0202] or ybjG [LF82_2656].
- GDP-D-mannose => GDP-4-dehydro-6-deoxy-D-mannose + H2O in the cytosol. GDP-D-mannose dehydratase (EC 4.2.1.47), encoded by gmd [LF82_0900].
- GDP-4-dehydro-6-deoxy-D-mannose => GDP-4-oxo-L-fucose in the cytosol. GDP-4-dehydro-6-deoxy-D-mannose epimerase (EC 5), encoded by fcl [LF82_0626].
- GDP-4-oxo-L-fucose + H+ + NADPH => GDP-L-fucose + NADP+ in the cytosol. GDP-4-oxo-L-fucose reductase (EC 1.1.1.271), encoded by fcl [LF82_0626].
- GDP + H+ + D-Mannose 1-phosphate => GDP-D-mannose + Phosphate in the cytosol. Mannose-1-phosphate guanylyltransferase (GDP) (EC 2.7.7.22), encoded by cpsB [LF82_0345].
- GDP-D-mannose + H2O => GDP + H+ + D-Mannose in the cytosol. GDP-mannose mannosyl hydrolase, encoded by gmm [LF82_0903].
- GDP-D-mannose + H2O => GMP + 2 H+ + D-Mannose 1-phosphate in the cytosol. GDP-mannose phyrophosphatase (EC 3.6.1.-, 3.6.1.21), encoded by nudK [LF82_1537].

Genes: fabA, fabZ, aas, acpP, rffT, fabG, fabB, fabF, rfe, rffM, ddlA, ddlB, eutC, eutB, fabi, acpH, tesB, fadD, fadK, glmU, rffH, gmd, fcl, muri, galU, cpsB, suhB, gmm, nudK, glmS, mraY, rffC, rffA, rffG, murE, rffD, rffE, murA, murG, murD, murC, murB, ybjG, pgpB, bacA, ugd, murF, glmM, arnC